2-chloro-N6-methyl-(N)-methanocarba-2'-deoxyadenosine-3',5'-bisphosphate
Homo sapiens, Comparative Toxicogenomics Database, MeSH C465253

2-chloro-N6-methyl-(N)-methanocarba-2'-deoxyadenosine-3',5'-bisphosphate results in decreased activity of protein:
- P2RY1 (PMID 29642561)

Interactions in context:
- 2-chloro-N6-methyl-(N)-methanocarba-2'-deoxyadenosine-3',5'-bisphosphate inhibits the reaction [NAD inhibits the reaction [3'-O-(4-benzoyl)benzoyladenosine 5'-triphosphate results in increased secretion of IL1B protein]] (PMID 29642561)
